RHEA:40867: (9E)-octadecenoyl-CoA + FAD + H(+) = (2E,9E)-octadecadienoyl-CoA + FADH2

Left side:
- (9E)-octadecenoyl-CoA [trans-9-octadecenoyl-CoA(4−)]: CHEBI:77537; formula C39H64N7O17P3S, charge -4; SMILES CCCCCCCC/C=C/CCCCCCCC(=O)SCCNC(=O)CCNC(=O)[C@H](O)C(C)(C)COP(=O)([O-])OP(=O)([O-])OC[C@H]1O[C@@H](n2cnc3c(N)ncnc32)[C@H](O)[C@@H]1OP(=O)([O-])[O-]
- FAD [FAD(3−)]: CHEBI:57692; formula C27H30N9O15P2, charge -3; SMILES Cc1cc2nc3c(=O)[n-]c(=O)nc-3n(C[C@H](O)[C@H](O)[C@H](O)COP(=O)([O-])OP(=O)([O-])OC[C@H]3O[C@@H](n4cnc5c(N)ncnc54)[C@H](O)[C@@H]3O)c2cc1C
- H(+) [hydron]: CHEBI:15378; formula H, charge 1; SMILES [H+]
Right side:
- (2E,9E)-octadecadienoyl-CoA [(2E,9E)-octadecadienoyl-CoA(4−)]: CHEBI:77552; formula C39H62N7O17P3S, charge -4; SMILES CCCCCCCC/C=C/CCCCC/C=C/C(=O)SCCNC(=O)CCNC(=O)[C@H](O)C(C)(C)COP(=O)([O-])OP(=O)([O-])OC[C@H]1O[C@@H](n2cnc3c(N)ncnc32)[C@H](O)[C@@H]1OP(=O)([O-])[O-]
- FADH2 [FADH2(2−)]: CHEBI:58307; formula C27H33N9O15P2, charge -2; SMILES Cc1cc2c(cc1C)N(C[C@H](O)[C@H](O)[C@H](O)COP(=O)([O-])OP(=O)([O-])OC[C@H]1O[C@@H](n3cnc4c(N)ncnc43)[C@H](O)[C@@H]1O)c1[nH]c(=O)[nH]c(=O)c1N2
Reaction SMILES (left to right): CCCCCCCC/C=C/CCCCCCCC(=O)SCCNC(=O)CCNC(=O)[C@H](O)C(C)(C)COP(=O)([O-])OP(=O)([O-])OC[C@H]1O[C@@H](N2C=NC3=C2N=CN=C3N)[C@H](O)[C@@H]1OP(=O)([O-])[O-].CC1=CC2=C(C=C1C)N(C[C@H](O)[C@H](O)[C@H](O)COP(=O)([O-])OP(=O)([O-])OC[C@H]1O[C@@H](N3C=NC4=C3N=CN=C4N)[C@H](O)[C@@H]1O)C1=NC(=O)[N-]C(=O)C1=N2.[H+]>>CCCCCCCC/C=C/CCCCC/C=C/C(=O)SCCNC(=O)CCNC(=O)[C@H](O)C(C)(C)COP(=O)([O-])OP(=O)([O-])OC[C@H]1O[C@@H](N2C=NC3=C2N=CN=C3N)[C@H](O)[C@@H]1OP(=O)([O-])[O-].CC1=CC2=C(C=C1C)N(C[C@H](O)[C@H](O)[C@H](O)COP(=O)([O-])OP(=O)([O-])OC[C@H]1O[C@@H](N3C=NC4=C3N=CN=C4N)[C@H](O)[C@@H]1O)C1=C(N2)C(=O)NC(=O)N1
Status: approved, chemically balanced.

Literature: PMID:16020546
